Pathway: lipoprotein biosynthesis (diacylglyceryl transfer)
Organism: Helicobacter acinonychis (strain Sheeba)

Class: Protein modification

Member: Phosphatidylglycerol--prolipoprotein diacylglyceryl transferase, gene lgt (Hac_1031), UniProt Q17X31, EC 2.5.1.145
  L-cysteinyl-[prolipoprotein] + a 1,2-diacyl-sn-glycero-3-phospho-(1'-sn-glycerol) = an S-1,2-diacyl-sn-glyceryl-L-cysteinyl-[prolipoprotein] + sn-glycerol 1-phosphate + H(+) [RHEA:56712]
  Location: Cell inner membrane; Multi-pass membrane protein
  Function: Catalyzes the transfer of the diacylglyceryl group from phosphatidylglycerol to the sulfhydryl group of the N-terminal cysteine of a prolipoprotein, the first step in the formation of mature lipoproteins.
  Evidence for the pathway: by sequence model
